Organism: Arabidopsis thaliana
Source: AraCyc PMN 17

Steps:
1. ATP + UMP => ADP + UDP (EC 2.7.4.22, 2.7.4.14)
   enzyme: UMP kinase, encoded by AT5G26667; inhibited by P1,P5-bis(5'-adenosyl) pentaphosphate (competitive); evidence: PMID 9576794, 9784243. Note: The cDNA encoding a UMP/CMP kinase catalyzing the phosphorylation of uridine-5'-monophosphate (UMP) to form uridine-5'-diphosphate (UDP) was isolated from Arabidopsis thaliana. The enzyme expressed a comparable activity towards cytidine-5'-monophosphate (CMP) to form the corresponding diphosphate (CDP) and was therefore named UMP/CMP kinase. The data obtained fit a random Bi-Bi reaction mechanism. The molecular function was confirmed twofold, first by functional complementation of a UMP/CMP kinase deficient yeast mutant and second by characterization of the recombinant protein expressed in and purified from E. coli [PMID 9576794]. Site-directed mutagenesis demonstrated the importance of the characteristic glycine-rich sequence GGPG(S/A)GK for ATP binding and enzyme catalysis [PMID 9784243].
   enzyme: UMP kinase, encoded by AT3G60180, AT3G18680, AT4G25280, AT3G10030, AT3G60961
2. ATP + UDP => ADP + UTP (EC 2.7.4.6)
   enzyme: UDP kinase, encoded by AT4G09320.1
   enzyme: nucleoside-diphosphate kinase, encoded by AT5G63310; evidence: PMID 15465053, 15561724, 12506203, 15927941. Note: The cDNA encoding nucleoside diphosphate kinase 2 (AtNDK-2) was identified from Arabidopsis thaliana and recombinant expressed in E. coli. The molecular function of catalyzing the exchange transfer of a γ-phosphoryl group from a nucleoside triphosphate to a nucleoside diphosphate was confirmed with purified recombinant protein and the structure and mode of action demonstrated in the crystallized protein [PMID 15465053]. AtNDK-2 has been shown to be involved in the phytochrome mediated growth and developmental processes by interacting with the C-terminal domain of phytochrome A (PhyA) [PMID 15561724]. In addition AtNDK-2 takes part in cellular redox regulation by interacting with activated mitogen-activated protein kinases (MAPKs) conferring tolerance to environmental stresses such as reactive oxygen species (ROS) accumulation [PMID 12506203]. Furthermore, AtNDK-2 has been reported to be involved in auxin-regulated processes, particularly through the mediation of polar auxin transport [PMID 15927941].
3. ATP + UTP + L-glutamine + H2O => 2 H+ + ADP + phosphate + CTP + L-glutamate (EC 6.3.4.2)
   enzyme: CTP synthase (glutamine hydrolyzing), encoded by AT3G12670, AT1G30820, AT4G02120, AT2G34890, AT4G20320

Genes (17): PYR6, AT3G60180, AT3G18680, AT4G25280, AT3G10030, AT3G60961, NDPK1, NDPK2, emb2742, AT1G30820, AT4G02120, AT2G34890, AT4G20320, AT4G23900, AT1G17410, AT4G23895, NDPK3

Pathway name: UTP and CTP de novo biosynthesis

Identifier: PWY-7176
Pathway class: Pyrimidine Ribonucleotide De Novo Biosynthesis
Part of: superpathway of pyrimidine ribonucleotides de novo biosynthesis; superpathway of pyrimidine ribonucleosides salvage; superpathway of pyrimidine nucleobases salvage
Linked pathways: CTP -> pyrimidine deoxyribonucleotides de novo biosynthesis I -> UTP and CTP dephosphorylation I; UMP -> pyrimidine nucleobases salvage I -> UMP biosynthesis I
References: PMID 11912132, 9488696, 2113467, 173161750, 15927941, 12506203

Summary:
Supporting evidence for this pathway in Arabidopsis thaliana col: This pathway is on the list of Common Viridiplantae Pathways (CVP) generated for the COMET project, which includes pathways that are thought to be present in all or most Viridiplantae species including algae. All UPP pathways are automatically imported into databases regardless of Pathologic predictions. Summary from MetaCyc: General Background Pyrimidine and purine nucleotides are found in all living organisms. They are essential components of nucleic acids, and play a crucial role in growth, development and reproduction, as well as in a large number of essential metabolic progressions such as interconversions from sugars to polysaccharides, glycoproteins and phospholipids [PMID 9576794, 12369616, 16024685, 16669783]. The de novo pyrimidine nucleotide biosynthetic pathway (see UMP biosynthesis I) converts hydrogen carbonate, L-glutamine, L-aspartate and 5-phospho-α-D-ribose 1-pyrophosphate (PRPP) to UMP (UMP). This pathway appears to be one of the most ancient biochemical pathways as it is evolutionary conserved in all species. UMP is subsequently converted to other pyrimidines, as described in this pathway. About This Pathway The de novo biosynthesis of pyrimidine nucleotides starts with UMP, and proceeds via UDP to UTP. CTP is only formed de novo by deamination of UTP. The first enzyme of the pathway, UMP kinase, catalyzes the phosphorylation of UMP to form UDP. The eukaryotic enzyme also catalyzes the phosphorylation of CMP to CDP, and was thus named UMP/CMP kinase [PMID 15604701]. The next enzyme in the pathway, nucleoside diphosphate kinase (NDK), catalyzes a reaction in which the terminal phosphate of a nucleoside-triphosphate is transferred to a nucleoside-diphosphate - in this case, the transfer of a phosphate from the purine ATP to the pyrimidine UDP, forming UTP. The enzyme has a broad substrate specificity, and is involved in the biosynthesis of several nucleoside-triphosphates, including formation of CTP from CDP. In the plant Arabidopsis thaliana the enzyme is encoded by a small gene family and has been demonstrated to mediate polar auxin transport [PMID 15927941] and interact with other proteins conferring stress tolerance [PMID 12506203]. Interconversion between thymidine and cytidine nucleotides is made possible by the glutamine (or ammonia)-dependent enzyme CTP synthetase.
